CTH (Homo sapiens): relations recorded in KEGG
Pathway Commons derived these pairs by rule from the database's reactions. Any PMIDs belong to those reactions, and may not test the pair.

CTH catalyses a step that precedes the step catalysed by CARS2 [PMID 10212249]; NFS1 [PMID 10212249, 18650437, 19261609].